Equation: a (Z)-N-(sulfonatooxy)alkanimidothioate = a nitrile + sulfur + sulfate
Left side:
- a (Z)-N-(sulfonatooxy)alkanimidothioate [(Z)-N-(sulfonatooxy)alkanimidothioate]: CHEBI:183089; formula CNO4S2R, charge -2; SMILES */C([S-])=N/OS(=O)(=O)[O-]
Right side:
- a nitrile [nitrile]: CHEBI:18379; formula CNR, charge 0; SMILES *C#N
- sulfur [sulfur atom]: CHEBI:26833; formula S, charge 0; SMILES [S]
- sulfate: CHEBI:16189; formula O4S, charge -2; SMILES O=S(=O)([O-])[O-]
Reaction SMILES (left to right): */C([S-])=N/OS(=O)(=O)[O-]>>*C#N.S.O=S(=O)([O-])[O-]
Status: approved, chemically balanced.
General form of 7 reaction(s):
- (Z)-3-hydroxypropyl-N-(sulfonatooxy)methanimidothioate = 4-hydroxybutylnitrile + sulfur + sulfate (RHEA:69236)
- (Z)-4-methylsufinylbutyl-N-(sulfonatooxy)methanimidothioate = 5-methylsulfinylpentyl nitrile + sulfur + sulfate (RHEA:69244)
- (Z)-N-(sulfonatooxy)prop-2-enimidothioate = but-3-enenitrile + sulfur + sulfate (RHEA:69276)
- (Z)-(2R)-2-hydroxy-3-butenyl-N-(sulfonatooxy)methanimidothioate = 3-hydroxypent-4-ene nitrile + sulfur + sulfate (RHEA:69296)
- (Z)-phenyl-N-(sulfonatooxy)methanimidothioate = phenylacetonitrile + sulfur + sulfate (RHEA:69308)
- (Z)-4-methylsulfanylbutyl-N-(sulfonatooxy)methanimidothioate = 5-(methylsulfanyl)pentanenitrile + sulfur + sulfate + H(+) (RHEA:69328)
- (Z)-(indol-3-yl)-N-(sulfonatooxy)methanimidothioate = (indol-3-yl)acetonitrile + sulfur + sulfate (RHEA:76227)

Enzymes curated in Swiss-Prot (6 proteins, 1 organisms):
- Arabidopsis thaliana (Mouse-ear cress): NSP4 (O04316; experimental; PMID:18987211); NSP3 (O04318; experimental; PMID:18987211, PMID:19224919); NSP2 (O49326; experimental; PMID:18987211, PMID:19224919, PMID:22954730); ESP (Q8RY71; experimental; PMID:19224919, PMID:23999604); NSP5 (Q93XW5; experimental; PMID:18987211, PMID:19224919, PMID:22954730); NSP1 (Q9SDM9; experimental; PMID:18987211, PMID:19224919, PMID:22954730)

Literature: PMID:11752388, PMID:18987211, PMID:19224919

Enzyme classification: EC 4.8.1.5, thiohydroximate-O-sulfate sulfate/sulfur-lyase (nitrile-forming)
Cross-references: MetaCyc RXN-8136; KEGG R13121
Rhea entry RHEA:59956.
